Curated chemical-gene interactions, Comparative Toxicogenomics Database
Organism: organism not stated

The compound results in increased activity of protein:
- MTR (PMID 18472229)

Interactions in context:
- [[Folic Acid deficiency co-treated with the compound deficiency] results in decreased abundance of S-Adenosylmethionine] which results in increased expression of APP protein (PMID 15607954)
- [[Folic Acid deficiency co-treated with the compound deficiency] results in decreased abundance of S-Adenosylmethionine] which results in increased expression of PSEN1 protein (PMID 15607954)

Compound: Vitamin B 12 (MeSH D014805)
